Category: other
Organism: Homo sapiens
Source: Baccin2019, subclass

Members (383):
2, A0A0A0MR89, A0A0C4DG17, AANAT, ABCA1, ACE, ADAM17, ADAM2, ADCY1, ADCYAP1, ADIPOQ, ADM, ADM2, ADRA2A, ADRA2B, AGRP, AGTR1, AGTR2, ALCAM, ANGPT1, ANGPT2, ANXA1, APLN, APOB, APOD, APOE, ARF1, ASIP, AVP, B4DFI2, B4DXG7, BGN, C1QA, C1QTNF1, C1QTNF5, C3, C3W5P5, C4A, C4B, C4BPA, C5, C9JV77, CADM1, CADM3, CALCA, CALCB, CALR, CCK, CCN1, CD2
CD209, CD22, CD226, CD244, CD27, CD274, CD28, CD34, CD38, CD40LG, CD48, CD5L, CD6, CD72, CD80, CD81, CD86, CD9, CD96, CDH11, CDH13, CDH15, CDH2, CDH5, CGA, CHRM1, CHRM3, CLDN11, CLEC4M, CNTN1, CNTN2, CNTNAP1, COL11A1, COL1A1, COL1A2, COL2A1, COL3A1, COL4A1, COL4A2, COL4A3, COL4A4, COL5A1, COL5A2, COLQ, CORT, CRH, CRP, CRTAM, CTHRC1, CXADR
DAG1, DCBLD2, DCHS1, DCN, DEFB1, DEFB103B, DEFB4A, DHH, DKK1, DKK2, DLK2, DLL1, DLL4, DRD2, E7END6, EDA, EDIL3, EDN2, EDN3, EFEMP2, EFNA1, EFNA2, EFNA3, EFNA4, EFNA5, EFNB1, EFNB2, EFNB3, EGFR, EPCAM, EPHA1, EPHA2, EPHA4, EPHA7, EPHA8, EPHB1, EPHB2, EPHB3, EPHB4, EPO, ERBB2, ERBB3, ERBB4, ESAM, F11, F11R, F12, F2, F8, F8WCM8
FAT4, FBN1, FGA, FGG, FN1, FPR1, FPR2, FSHB, GAL, GALP, GAS6, GAST, GCG, GHRH, GHRL, GIP, GJA1, GJA4, GJB1, GJC1, GJC2, GJC3, GNAI2, GNAS, GNB3, GNRH1, GPC3, GPHA2, GRM1, GRM5, GRP, GUCA2A, GUCA2B, GZMB, HAS2, HCRT, HLA-A, HLA-B, HLA-C, HLA-E, HLA-G, HMMR, HRAS, HSP90AA1, HTR2C, I3NI19, IAPP, IBSP, ICAM1, ICAM4
ICOS, ICOSLG, IGFBP4, IHH, INS, INSL5, JAG1, JAM2, JAM3, JAML, JMJD6, KDR, KISS1, KLRD1, KNG1, LAMA1, LAMA2, LAMA5, LAMB2, LIN7C, LINGO1, LIPH, LPL, LRRC4, LRRC4B, LTBR, LTF, MAG, MBL2, MCAM, MEPE, MFGE8, MMP12, MMP2, MMP9, MTNR1A, MYOC, NECTIN2, NECTIN3, NEGR1, NEO1, NID1, NID2, NLGN1, NLGN2, NMS, NMU, NOTCH1, NOTCH2, NOTCH3
NOTCH4, NPFF, NPNT, NPPA, NPPB, NPPC, NPS, NPVF, NPY, NRP2, NRXN1, NRXN2, NTN1, NTN4, NTNG2, NTS, NXPH1, NXPH2, NXPH3, OPRD1, OSTN, OXT, PCSK9, PECAM1, PENK, PIP, PLA2G10, PLAU, PLG, PLXNA1, PLXNA2, PLXNA4, PLXNB1, PLXNB2, PLXNC1, PLXND1, PMCH, PNOC, POMC, PON2, PPY, PRND, PROK2, PROS1, PSAP, PTDSS1, PTGS2, PTH, PTH2, PTPRC
PTPRF, PTPRK, QRFP, RELN, REN, RGMA, RGMB, RHAG, RLN3, RPH3A, RSPO2, RSPO3, RSPO4, RTN4, RTN4R, SAA1, SCARB1, SCGB1A1, SCGB3A2, SCT, SDC4, SELL, SELP, SEMA3A, SEMA3C, SEMA3D, SEMA3E, SEMA3F, SEMA3G, SEMA4A, SEMA4B, SEMA4D, SEMA4F, SEMA4G, SEMA6A, SEMA6D, SEMA7A, SERPINC1, SERPING1, SFRP1, SHANK1, SHBG, SHH, SLIT1, SLPI, SOST, SPINK1, SST, SSTR2, TAC1
TAC3, TAC4, TF, TFPI, TG, TGM2, THBS2, TIMP3, TLR9, TNC, TNFRSF10A, TNFRSF10B, TNFRSF11B, TNFRSF18, TNFRSF8, TNFRSF9, TRAF2, TREM2, TRH, TSHR, TYROBP, UCN, UCN2, UCN3, UTS2, UTS2B, VTN, WNT11, WNT3, WNT3A, WNT4, WNT7B, ZP3